# HisR regulon

Organism: Staphylococcus capitis SK14
Source: RegPrecise 3
Regulator type: Transcription factor
Regulation mode: repressor
Size: 4 genes in 3 operons
Method: comparative genomics reconstruction; positions are relative to the first gene's start codon

Regulated operons:
- SA0417. Site: CACTTTAGCGCTTTAAAGGG at -30 (score 5.6). Genes: SA0417 (STACA0001_1477): putative sodium-dependent transporter.
- yuiF-SA0805. Site: TACTTTAGTTCGATAGAGTG at -39 (score 4.9). Genes: yuiF (STACA0001_0183): Histidine permease; SA0805 (STACA0001_0182): putative esterase.
- hisR. Site: CACTTTAACTAATTAGTACG at -60 (score 5.1). Genes: hisR (STACA0001_1960): Predicted histidine repressor, TrpR family.

Biological process: Histidine biosynthesis
Effector: Histidine
Regulator family: TrpR
Regulator locus tag: STACA0001_1960
Regulog: HisR - Staphylococcaceae
